H2AC20: pathway-derived functional interactions
Reactome functional interaction network. Organism: Homo sapiens.

- H2AC20 is acted on by [expression control] SIN3A, SMARCA4.